EC 3.4.21, Serine endopeptidases (SABIO-RK enzyme)
Class: Hydrolases > Acting on peptide bonds (peptide hydrolases) > Serine endopeptidases

Reactions measured:
- H2O + 2-Aminobenzoyl-KLRSGKQ-N-(2,4-dinitrophenyl)ethylenediamine <-> 2-Aminobenzoyl-KLR + SGKQ-N-(2,4-dinitrophenyl)ethylenediamine
- H2O + 2-Aminobenzoyl-KLRSPKQ-N-(2,4-dinitrophenyl)ethylenediamine <-> 2-Aminobenzoyl-KLR + SPKQ-N-(2,4-dinitrophenyl)ethylenediamine
- H2O + 2-Aminobenzoyl-KQRSSKQ-N-(2,4-dinitrophenyl)ethylenediamine <-> SSKQ-N-(2,4-dinitrophenyl)ethylenediamine + 2-Aminobenzoyl-KQR
- H2O + 2-Aminobenzoyl-VLRSSKQ-N-(2,4-dinitrophenyl)ethylenediamine <-> SSKQ-N-(2,4-dinitrophenyl)ethylenediamine + 2-Aminobenzoyl-VLR
- H2O + 2-Aminobenzoyl-HLRSSKQ-N-(2,4-dinitrophenyl)ethylenediamine <-> SSKQ-N-(2,4-dinitrophenyl)ethylenediamine + 2-Aminobenzoyl-HLR
- H2O + 2-Aminobenzoyl-KPRSSKQ-N-(2,4-dinitrophenyl)ethylenediamine <-> SSKQ-N-(2,4-dinitrophenyl)ethylenediamine + 2-Aminobenzoyl-KPR
- H2O + 2-Aminobenzoyl-KTRSSKQ-N-(2,4-dinitrophenyl)ethylenediamine <-> SSKQ-N-(2,4-dinitrophenyl)ethylenediamine + 2-Aminobenzoyl-KTR
- H2O + 2-Aminobenzoyl-KVRSSKQ-N-(2,4-dinitrophenyl)ethylenediamine <-> SSKQ-N-(2,4-dinitrophenyl)ethylenediamine + 2-Aminobenzoyl-KVR
- H2O + 2-Aminobenzoyl-KLRRSKQ-N-(2,4-dinitrophenyl)ethylenediamine <-> 2-Aminobenzoyl-KLR + RSKQ-N-(2,4-dinitrophenyl)ethylenediamine
- H2O + 2-Aminobenzoyl-KLRSVKQ-N-(2,4-dinitrophenyl)ethylenediamine <-> 2-Aminobenzoyl-KLR + SVKQ-N-(2,4-dinitrophenyl)ethylenediamine
- H2O + 2-Aminobenzoyl-KHRSSKQ-N-(2,4-dinitrophenyl)ethylenediamine <-> SSKQ-N-(2,4-dinitrophenyl)ethylenediamine + 2-Aminobenzoyl-KHR
- H2O + 2-Aminobenzoyl-KLRVSKQ-N-(2,4-dinitrophenyl)ethylenediamine <-> 2-Aminobenzoyl-KLR + VSKQ-N-(2,4-dinitrophenyl)ethylenediamine
- H2O + 2-Aminobenzoyl-ILRSSKQ-N-(2,4-dinitrophenyl)ethylenediamine <-> SSKQ-N-(2,4-dinitrophenyl)ethylenediamine + 2-Aminobenzoyl-ILR
- H2O + 2-Aminobenzoyl-KLRLSKQ-N-(2,4-dinitrophenyl)ethylenediamine <-> 2-Aminobenzoyl-KLR + LSKQ-N-(2,4-dinitrophenyl)ethylenediamine
- H2O + 2-Aminobenzoyl-KLRNSKQ-N-(2,4-dinitrophenyl)ethylenediamine <-> NSKQ-N-(2,4-dinitrophenyl)ethylenediamine + 2-Aminobenzoyl-KLR
- H2O + 2-Aminobenzoyl-QLRSSKQ-N-(2,4-dinitrophenyl)ethylenediamine <-> SSKQ-N-(2,4-dinitrophenyl)ethylenediamine + 2-Aminobenzoyl-QLR
- H2O + 2-Aminobenzoyl-KLRSIKQ-N-(2,4-dinitrophenyl)ethylenediamine <-> 2-Aminobenzoyl-KLR + SIKQ-N-(2,4-dinitrophenyl)ethylenediamine
- H2O + 2-Aminobenzoyl-KLRSHKQ-N-(2,4-dinitrophenyl)ethylenediamine <-> 2-Aminobenzoyl-KLR + SHKQ-N-(2,4-dinitrophenyl)ethylenediamine
- H2O + 2-Aminobenzoyl-KRRSSKQ-N-(2,4-dinitrophenyl)ethylenediamine <-> 2-Aminobenzoyl-KRR + SSKQ-N-(2,4-dinitrophenyl)ethylenediamine
- H2O + 2-Aminobenzoyl-KLRSSKQ-N-(2,4-dinitrophenyl)ethylenediamine <-> SSKQ-N-(2,4-dinitrophenyl)ethylenediamine + 2-Aminobenzoyl-KLR
- H2O + 2-Aminobenzoyl-KLRSRKQ-N-(2,4-dinitrophenyl)ethylenediamine <-> 2-Aminobenzoyl-KLR + SRKQ-N-(2,4-dinitrophenyl)ethylenediamine
- H2O + 2-Aminobenzoyl-NLRSSKQ-N-(2,4-dinitrophenyl)ethylenediamine <-> SSKQ-N-(2,4-dinitrophenyl)ethylenediamine + 2-Aminobenzoyl-NLR
- H2O + 2-Aminobenzoyl-KLRGSKQ-N-(2,4-dinitrophenyl)ethylenediamine <-> 2-Aminobenzoyl-KLR + GSKQ-N-(2,4-dinitrophenyl)ethylenediamine
- H2O + 2-Aminobenzoyl-KGRSSKQ-N-(2,4-dinitrophenyl)ethylenediamine <-> SSKQ-N-(2,4-dinitrophenyl)ethylenediamine + 2-Aminobenzoyl-KGR
- H2O + 2-Aminobenzoyl-KFRSSKQ-N-(2,4-dinitrophenyl)ethylenediamine <-> SSKQ-N-(2,4-dinitrophenyl)ethylenediamine + 2-Aminobenzoyl-KFR
- H2O + 2-Aminobenzoyl-FLRSSKQ-N-(2,4-dinitrophenyl)ethylenediamine <-> SSKQ-N-(2,4-dinitrophenyl)ethylenediamine + 2-Aminobenzoyl-FLR
- H2O + 2-Aminobenzoyl-KLRSQKQ-N-(2,4-dinitrophenyl)ethylenediamine <-> 2-Aminobenzoyl-KLR + SQKQ-N-(2,4-dinitrophenyl)ethylenediamine
- H2O + 2-Aminobenzoyl-KWRSSKQ-N-(2,4-dinitrophenyl)ethylenediamine <-> 2-Aminobenzoyl-KWR + SSKQ-N-(2,4-dinitrophenyl)ethylenediamine
- H2O + 2-Aminobenzoyl-KLRHSKQ-N-(2,4-dinitrophenyl)ethylenediamine <-> HSKQ-N-(2,4-dinitrophenyl)ethylenediamine + 2-Aminobenzoyl-KLR
- H2O + 2-Aminobenzoyl-KLRQSKQ-N-(2,4-dinitrophenyl)ethylenediamine <-> QSKQ-N-(2,4-dinitrophenyl)ethylenediamine + 2-Aminobenzoyl-KLR
- H2O + 2-Aminobenzoyl-KYRSSKQ-N-(2,4-dinitrophenyl)ethylenediamine <-> SSKQ-N-(2,4-dinitrophenyl)ethylenediamine + 2-Aminobenzoyl-KYR
- H2O + 2-Aminobenzoyl-KERSSKQ-N-(2,4-dinitrophenyl)ethylenediamine <-> SSKQ-N-(2,4-dinitrophenyl)ethylenediamine + 2-Aminobenzoyl-KER
- H2O + 2-Aminobenzoyl-RLRSSKQ-N-(2,4-dinitrophenyl)ethylenediamine <-> SSKQ-N-(2,4-dinitrophenyl)ethylenediamine + 2-Aminobenzoyl-RLR
- H2O + 2-Aminobenzoyl-KLRSEKQ-N-(2,4-dinitrophenyl)ethylenediamine <-> SEKQ-N-(2,4-dinitrophenyl)ethylenediamine + 2-Aminobenzoyl-KLR
- H2O + 2-Aminobenzoyl-LLRSSKQ-N-(2,4-dinitrophenyl)ethylenediamine <-> SSKQ-N-(2,4-dinitrophenyl)ethylenediamine + 2-Aminobenzoyl-LLR
- H2O + 2-Aminobenzoyl-KLRESKQ-N-(2,4-dinitrophenyl)ethylenediamine <-> ESKQ-N-(2,4-dinitrophenyl)ethylenediamine + 2-Aminobenzoyl-KLR
- H2O + 2-Aminobenzoyl-KLRASKQ-N-(2,4-dinitrophenyl)ethylenediamine <-> ASKQ-N-(2,4-dinitrophenyl)ethylenediamine + 2-Aminobenzoyl-KLR
- H2O + 2-Aminobenzoyl-KARSSKQ-N-(2,4-dinitrophenyl)ethylenediamine <-> SSKQ-N-(2,4-dinitrophenyl)ethylenediamine + 2-Aminobenzoyl-KAR
- H2O + 2-Aminobenzoyl-ELRSSKQ-N-(2,4-dinitrophenyl)ethylenediamine <-> SSKQ-N-(2,4-dinitrophenyl)ethylenediamine + 2-Aminobenzoyl-ELR
- H2O + 2-Aminobenzoyl-KLRISKQ-N-(2,4-dinitrophenyl)ethylenediamine <-> ISKQ-N-(2,4-dinitrophenyl)ethylenediamine + 2-Aminobenzoyl-KLR
- H2O + 2-Aminobenzoyl-KLRSFKQ-N-(2,4-dinitrophenyl)ethylenediamine <-> SFKQ-N-(2,4-dinitrophenyl)ethylenediamine + 2-Aminobenzoyl-KLR
- H2O + 2-Aminobenzoyl-KNRSSKQ-N-(2,4-dinitrophenyl)ethylenediamine <-> SSKQ-N-(2,4-dinitrophenyl)ethylenediamine + 2-Aminobenzoyl-KNR
- H2O + 2-Aminobenzoyl-KIRSSKQ-N-(2,4-dinitrophenyl)ethylenediamine <-> SSKQ-N-(2,4-dinitrophenyl)ethylenediamine + 2-Aminobenzoyl-KIR
- H2O + 2-Aminobenzoyl-KMRSSKQ-N-(2,4-dinitrophenyl)ethylenediamine <-> SSKQ-N-(2,4-dinitrophenyl)ethylenediamine + 2-Aminobenzoyl-KMR
- H2O + 2-Aminobenzoyl-KLRSAKQ-N-(2,4-dinitrophenyl)ethylenediamine <-> SAKQ-N-(2,4-dinitrophenyl)ethylenediamine + 2-Aminobenzoyl-KLR
- H2O + 2-Aminobenzoyl-KLRSLKQ-N-(2,4-dinitrophenyl)ethylenediamine <-> SLKQ-N-(2,4-dinitrophenyl)ethylenediamine + 2-Aminobenzoyl-KLR
- H2O + 2-Aminobenzoyl-KLRFSKQ-N-(2,4-dinitrophenyl)ethylenediamine <-> 2-Aminobenzoyl-KLR + FSKQ-N-(2,4-dinitrophenyl)ethylenediamine
- H2O + 2-Aminobenzoyl-KLRSNKQ-N-(2,4-dinitrophenyl)ethylenediamine <-> SNKQ-N-(2,4-dinitrophenyl)ethylenediamine + 2-Aminobenzoyl-KLR
- H2O + 2-Aminobenzoyl-KSRSSKQ-N-(2,4-dinitrophenyl)ethylenediamine <-> SSKQ-N-(2,4-dinitrophenyl)ethylenediamine + 2-Aminobenzoyl-KSR
- H2O + 2-Aminobenzoyl-GLRSSKQ-N-(2,4-dinitrophenyl)ethylenediamine <-> SSKQ-N-(2,4-dinitrophenyl)ethylenediamine + 2-Aminobenzoyl-GLR
- H2O + 2-Aminobenzoyl-ALRSSKQ-N-(2,4-dinitrophenyl)ethylenediamine <-> SSKQ-N-(2,4-dinitrophenyl)ethylenediamine + 2-Aminobenzoyl-ALR
- H2O + t-Butyloxycarbonyl-Ile-Glu-Gly-Arg-4-methylcoumarin-7-ylamide <-> t-Butyloxycarbonyl-Ile-Glu-Gly-Arg + 7-Amino-4-methylcoumarin
- H2O + t-Butyloxycarbonyl-Gln-Ala-Arg-4-methylcoumarin-7-ylamide <-> t-Butyloxycarbonyl-Gln-Ala-Arg + 7-Amino-4-methylcoumarin
- H2O + t-Butyloxycarbonyl-Phe-Ser-Arg-4-methylcoumarin-7-ylamide <-> t-Butyloxycarbonyl-Phe-Ser-Arg + 7-Amino-4-methylcoumarin
- H2O + Asn-Ala-Arg-ACC <-> ACC + Asn-Ala-Arg
- H2O + Succinyl-RRYIKASEPPV-NH2 <-> SEPPV-NH2 + Succinyl-RRYIKA
- H2O + Succinyl-KSTYIKASEPPVRR-NH2 <-> SEPPVRR-NH2 + Succinyl-KSTYIKA
- H2O + Succinyl-STYIKASEPPVRR-NH2 <-> SEPPVRR-NH2 + Succinyl-STYIKA
- H2O + Succinyl-TYIKASEPPVRR-NH2 <-> SEPPVRR-NH2 + Succinyl-TYIKA
- H2O + Succinyl-YIKASEPPVRR-NH2 <-> Succinyl-YIKA + SEPPVRR-NH2
- H2O + Succinyl-IKASEPPVRR-NH2 <-> Succinyl-IKA + SEPPVRR-NH2
- H2O + Succinyl-RRYIKASEPP-NH2 <-> Succinyl-RRYIKA + SEPP-NH2
- H2O + Succinyl-RRYIKASEP-NH2 <-> Succinyl-RRYIKA + SEP-NH2
- H2O + Succinyl-Arg-Arg-Tyr-Ile-Lys-Ala-Ser-Glu-Pro-Pro-NH2 <-> Ser-Glu-Pro-Pro-NH2 + Succinyl-Arg-Arg-Tyr-Ile-Lys-Ala-
- H2O + Succinyl-Arg-Arg-Ile-Ile-Lys-Ala-Ser-Glu-Pro-Pro-NH2 <-> Ser-Glu-Pro-Pro-NH2 + Succinyl-Arg-Arg-Ile-Ile-Lys-Ala-
- H2O + Succinyl-Arg-Arg-Nle-Ile-Lys-Ala-Ser-Glu-Pro-Pro-NH2 <-> Ser-Glu-Pro-Pro-NH2 + Succinyl-Arg-Arg-Nle-Ile-Lys-Ala-
- H2O + Succinyl-Arg-Arg-Asp-Ile-Lys-Ala-Ser-Glu-Pro-Pro-NH2 <-> Ser-Glu-Pro-Pro-NH2 + Succinyl-Arg-Arg-Asp-Ile-Lys-Ala-
- H2O + L-Pyroglutamic acid-cyclohexylglycine-Arg-p-nitroanilide <-> 4-Nitroaniline + L-Pyroglutamic acid-cyclohexylglycine-Arg
- H2O + N-Benzoyl-L-arginine ethyl ester <-> Ethanol + N-Benzoyl-L-arginine
- H2O + N-Carboxybenzyloxyglycine-L-arginine thiobenzyl ester <-> Benzylthiol + N-Carboxybenzyloxyglycine-L-arginine
- H2O + Ac-Tyr-OEt <-> Ethanol + N-Acetyl-L-tyrosine
- H2O + N-Benzoyl-L-tyrosine ethyl ester <-> Ethanol + N-Benzoyl-L-tyrosine
- H2O + N-Acetyl-L-phenylalanine ethyl ester <-> Ethanol + N-Acetyl-L-phenylalanine
- H2O + Hemoglobin <-> hydrolyzed Hemoglobin
- H2O + Benzyloxycarbonyl-phenylalanine-arginine 4-methylcoumarin-7-ylamide <-> Benzyloxycarbonyl-Phe-Arg + 7-Amino-4-methylcoumarin
- H2O + alpha-N-Acetyl-Leu-Leu-Arg-4-nitroanilide <-> 4-Nitroaniline + alpha-N-Acetyl-Leu-Leu-Arg
- H2O + alpha-N-Acetyl-Leu-Lys-Arg-4-nitroanilide <-> 4-Nitroaniline + alpha-N-Acetyl-Leu-Lys-Arg
- H2O + alpha-N-Benzyloxycarbonyl-Ala-Ala-Ala-Arg-4-nitroanilide <-> 4-Nitroaniline + alpha-N-Benzyloxycarbonyl-Ala-Ala-Ala-Arg
- H2O + alpha-N-Benzyloxycarbonyl-Ala-Ala-Ile-Arg-Arg-4-nitroanilide <-> 4-Nitroaniline + alpha-N-Benzyloxycarbonyl-Ala-Ala-Ile-Arg-Arg
- H2O + alpha-N-Succinyl-Ala-Ala-Phe-4-nitroanilide <-> 4-Nitroaniline + alpha-N-Succinyl-Ala-Ala-Phe
- H2O + Phe-Met-Arg-Phe-NH2 <-> NH3 + Phe-Met-Arg-Phe
- H2O + LEEELKPLEEVLNL <-> LEEVLNL + LEEELKPL
- Complement component C3 <-> Complement component C3b + Complement component C3a
- Complement component C3i <-> Complement component C3b + Complement component C3a
- H2O + Complement component C2 <-> Complement component C2a + Complement component C2b
- H2O + Complement component C4 <-> Complement component C4b + Complement component C4a
- H2O + p-Tosyl-L-arginine methyl ester <-> Methanol + p-Tosyl-L-arginine
- H2O + N-Benzoyl-L-arginine-4-nitroanilide <-> 4-Nitroaniline + N-Benzoyl-L-arginine
- H2O + D-Phe-Pip-Arg-p-nitroanilide <-> 4-Nitroaniline + D-Phe-Pip-Arg
- H2O + D-Val-Leu-Lys-p-nitroanilide <-> 4-Nitroaniline + D-Val-Leu-Lys
- H2O + Phe-Ser-Arg-7-Amino-4-methylcoumarin <-> Phe-Ser-Arg + 7-Amino-4-methylcoumarin
- H2O + Gly-Gly-Arg-7-Amino-4-methylcoumarin <-> Gly-Gly-Arg + 7-Amino-4-methylcoumarin
- H2O + Asp-Pro-Arg-7-Amino-4-methylcoumarin <-> Asp-Pro-Arg + 7-Amino-4-methylcoumarin
- H2O + Gln-Gly-Arg-7-Amino-4-methylcoumarin <-> Gln-Gly-Arg + 7-Amino-4-methylcoumarin
- H2O + Pro-Phe-Arg-7-Amino-4-methylcoumarin <-> Pro-Phe-Arg + 7-Amino-4-methylcoumarin
- H2O + Val-Pro-Arg-7-Amino-4-methylcoumarin <-> Val-Pro-Arg + 7-Amino-4-methylcoumarin
- H2O + Val-Leu-Lys-7-Amino-4-methylcoumarin <-> Val-Leu-Lys + 7-Amino-4-methylcoumarin
- H2O + ABZ-Dap(O2(Cbz))-Dap(Cbz)-Dap(GO1)-Arg-ANB-NH2 <-> ANB-NH2 + ABZ-Dap(O2(Cbz))-Dap(Cbz)-Dap(GO1)-Arg-OH
- H2O + Plasminogen <-> Plasmin
- H2O + N-alpha-Benzoyl-DL-Arg-p-nitroanilide <-> 4-Nitroaniline + N-alpha-Benzoyl-DL-arginine
- H2O + D-Pro-Phe-Arg-p-nitroanilide <-> 4-Nitroaniline + D-Pro-Phe-Arg
- H2O + D-Val-Leu-Arg-p-nitroanilide <-> 4-Nitroaniline + D-Val-Leu-Arg
- H2O + Bz-Ile-Glu-Gly-Arg-p-nitroanilide <-> 4-Nitroaniline + Bz-Ile-Glu-Gly-Arg
- H2O + Tosyl-Gly-Pro-Lys-p-nitroanilide <-> 4-Nitroaniline + Tosyl-Gly-Pro-Lys
- H2O + Benzoyl-Pro-Phe-Arg-p-nitroanilide <-> 4-Nitroaniline + Benzoyl-Pro-Phe-Arg
- H2O + Benzoyl-Phe-Val-Arg-p-nitroanilide <-> 4-Nitroaniline + Benzoyl-Phe-Val-Arg
- H2O + Benzoyl-Val-Gly-Arg-p-nitroanilide <-> 4-Nitroaniline + Benzoyl-Val-Gly-Arg
- H2O + Protein C <-> Dodecapeptide + activated Protein C
- H2O + Tosyl-Gly-Pro-Arg-p-nitroanilide <-> 4-Nitroaniline + Tosyl-Gly-Pro-Arg
- H2O + Ile-Pro-Arg-p-nitroanilide <-> 4-Nitroaniline + Ile-Pro-Arg
- H2O + Abz-YQTFFNPRTFGSQ-EDDnp <-> TFGSQ-EDDnp + Abz-YQTFFNPR
- H2O + L-Pyroglutamyl-Phe-Lys-p-nitroanilide <-> 4-Nitroaniline + L-Pyroglutamyl-Phe-Lys
- H2O + L-Pyroglutamyl-Pro-Arg-p-nitroanilide <-> 4-Nitroaniline + L-Pyroglutamyl-Pro-Arg
- H2O + L-Pyroglutamyl-Gly-Arg-p-nitroanilide <-> 4-Nitroaniline + L-Pyroglutamyl-Gly-Arg
- H2O + n GroEL2 <-> n GroEL2 cleaved